An enzyme

## Reaction
  L-iditol + NAD+ = L-sorbose + NADH + H+

## Reactions in KEGG
  D-Sorbitol + NAD+ <=> D-Fructose + NADH + H+ (R00875)
  Xylitol + NAD+ <=> D-Xylulose + NADH + H+ (R01896)
  L-Iditol + NAD+ <=> L-Sorbose + NADH + H+ (R07145)

## Substrates
  L-iditol; NAD+

## Products
  L-sorbose; NADH; H+

## Pathways
  Pentose and glucuronate interconversions (map00040)
  Fructose and mannose metabolism (map00051)
  Metabolic pathways (map01100)

The enzyme described above: L-iditol 2-dehydrogenase
EC 1.1.1.14
Class: Oxidoreductases > Acting on the CH-OH group of donors > With NAD+ or NADP+ as acceptor
Systematic name: L-iditol:NAD+ 2-oxidoreductase
Also called: polyol dehydrogenase; sorbitol dehydrogenase; L-iditol:NAD+ 5-oxidoreductase; L-iditol (sorbitol) dehydrogenase; glucitol dehydrogenase; L-iditol:NAD+ oxidoreductase; NAD+-dependent sorbitol dehydrogenase; NAD+-sorbitol dehydrogenase

## Comment
  This enzyme is widely distributed and has been described in archaea, bacteria, yeast, plants and animals. It acts on a number of sugar alcohols, including (but not limited to) L-iditol, D-glucitol, D-xylitol, and D-galactitol. Enzymes from different organisms or tissues display different substrate specificity. The enzyme is specific to NAD+ and can not use NADP+.

## Orthologs
  L-iditol 2-dehydrogenase (SORD, gutB, K00008): human SORD; budding yeast SOR2, SOR1; Arabidopsis AT5G51970; E. coli ydjJ

## History
  EC 1.1.1.14 created 1961, modified 2011

## References
  Bailey JP et al. Sorbitol dehydrogenase from horse liver: purification, characterization and comparative properties. Comp Biochem Physiol 69B:909-914 (1981)
  Burnell JN and Holmes RS. Purification and properties of sorbitol dehydrogenase from mouse liver. Int J Biochem 15:507-11 (1983) PMID:6852349
  Leissing N and McGuinness ET. Rapid affinity purification and properties of rat liver sorbitol dehydrogenase. Biochim Biophys Acta 524:254-61 (1978) PMID:667078
  Negm FB and Loescher WH. Detection and Characterization of Sorbitol Dehydrogenase from Apple Callus Tissue. Plant Physiol 64:69-73 (1979) PMID:16660917
  O'Brien MM et al. Polyol-pathway enzymes of human brain. Partial purification and properties of sorbitol dehydrogenase. Biochem J 211:81-90 (1983) PMID:6870831
  Ng K et al. Sorbitol dehydrogenase from Bacillus subtilis. Purification, characterization, and gene cloning. J Biol Chem 267:24989-94 (1992) PMID:1460002
